# ABC-type D-xylose transporter
EC 7.5.2.10
Class: Translocases > Catalysing the translocation of carbohydrates and their derivatives > Linked to the hydrolysis of a nucleoside triphosphate
Systematic name: ATP phosphohydrolase (ABC-type, D-xylose-transporting)
Also called: D-xylose transporting ATPase; D-xylose ABC transporter; xylFGH (gene names)

## Reaction
* ATP + H2O + D-xylose-[xylose-binding protein][side 1] = ADP + phosphate + D-xylose[side 2] + [xylose-binding protein][side 1]

## Substrates
* ATP; H2O; D-xylose-[xylose-binding protein][side 1]

## Products
* ADP; phosphate; D-xylose[side 2]; [xylose-binding protein][side 1]

## Comment
* ATP-binding cassette (ABC) type transporter, characterized by the presence of two similar ATP-binding domains/proteins and two integral membrane domains/proteins. A bacterial enzyme that interacts with an extracytoplasmic substrate binding protein and mediates the high affinity uptake of D-xylose.

## Orthologs
* D-xylose transport system ATP-binding protein (xylG, K10545): E. coli xylG

## History
* EC 7.5.2.10 created 2019

## References
* Song S and Park C. Organization and regulation of the D-xylose operons in Escherichia coli K-12: XylR acts as a transcriptional activator. J Bacteriol 179:7025-32 (1997) PMID:9371449
* Linton KJ and Higgins CF. The Escherichia coli ATP-binding cassette (ABC) proteins. Mol Microbiol 28:5-13 (1998) PMID:9593292
